sinapinic acid
Homo sapiens, Comparative Toxicogenomics Database, MeSH C073734

Sinapinic acid results in decreased activity of protein:
- G6PD, PGD (PMID 25130191)
